IFLTD1: innate immunity interactions
Curated in InnateDB. Organism: Homo sapiens.

- APP physically associates with IFLTD1 (physical association). protein array, PMID 21832049